Glucose and glutamate pathways in astrocyte networks and interactions with neurons
Connexin-Dependent Neuroglial Networking as a New Therapeutic Target. Mathieu Charvériat, et al. Front Cell Neurosci. 2017;11:174. PMC5483454, F1

Glucose and glutamate pathways in astrocyte networks and interactions with neurons. In addition to a direct pathway to neurons by the extracellular space, glucose from blood vessels is taken-up through astrocytic end-feet or through GLUT1 (Glucose transporter 1) facilitated transport, and by neurons through GLUT3 (Glucose transporter 3) transport. In astrocytes, glucose is metabolized to lactate, which is exported through MCT1/4 (Mono-Carboxylate Transporter 1/4); lactate is shuffled into neurons by MCT2 (Mono-Carboxylate Transporter 2) and participates in the synthesis of glutamate, further stored in vesicles until exocytotic release. After neuronal firing, glutamate released into the synaptic cleft is removed by astrocytes through EAAT (Excitatory Amino Acid Transporter) and recycled as glutamine. This glutamate-glutamine cycling and the associated sodium entry consumes energy, which drives astrocytic glycolysis and results in lactate production (Pellerin et al., ). Glucose, lactate, and glutamate are transferred between connected astrocytes through GJs (Cx30 and Cx43; Leybaert, ; Orellana et al., ; Escartin and Rouach, ).

Possible Homo sapiens genes, matched automatically to the figure's text: C1QA, C1QB, SLC2A1, SLC2A3, C1R, C1S, C1QC, SLC16A7
